Organism: Homo sapiens
Source: CORUM
Cell line: HEK 293 cells
Purification: anti tag coimmunoprecipitation
Reference: PMID 15897874

Subunits (2):
- ARHGEF6 (Rac/Cdc42 guanine nucleotide exchange factor 6): Rho guanine nucleotide exchange factor 6
- PARVB (parvin beta): Beta-parvin

Complex: PARVB-ARHGEF6 complex
The complex between beta-parvin and alpha-PIX is constitutively formed and is not regulated by either the presence or absence of ILK or its kinase activity. This suggests that ILK may modulate the activity of alpha-PIX indirectly through its binding to and phosphorylation of beta-parvin.
Functions: actin cytoskeleton organization
